Organism: Staphylococcus haemolyticus JCSC1435
Source: RegPrecise 3
Regulator type: RNA regulatory element
Size: 7 genes in 1 operons
Method: comparative genomics reconstruction; positions are relative to the first gene's start codon

Regulated operons:
- trpE-trpG-trpD-trpC-trpF-trpB-trpA. Element: AAACAATTCTATGAA... at -446 (score 63); TAAATAGGCATAAAT... at -233 (score 63.7). Genes: trpE (SH1542): Anthranilate synthase, aminase component (EC 4.1.3.27) # TrpAa; trpG (SH1541): Anthranilate synthase, amidotransferase component (EC 4.1.3.27) # TrpAb; trpD (SH1540): Anthranilate phosphoribosyltransferase (EC 2.4.2.18); trpC (SH1539): Indole-3-glycerol phosphate synthase (EC 4.1.1.48); trpF (SH1538): Phosphoribosylanthranilate isomerase (EC 5.3.1.24); trpB (SH1537): Tryptophan synthase beta chain (EC 4.2.1.20); trpA (SH1536): Tryptophan synthase alpha chain (EC 4.2.1.20).

Regulon: T-box(Trp) regulon
Biological process: Amino acid metabolism
Effector: Trp-tRNA
Regulator family: RF00230
Regulog: T-box(Trp) - Staphylococcaceae
